Pathway: ubiquinone biosynthesis
Organism: Acinetobacter baumannii (strain AB307-0294)

Class: Cofactor biosynthesis

Member: 3-demethoxyubiquinol 3-hydroxylase, gene coq7 (ABBFA_001332), UniProt B7H121, EC 1.14.99.60
  a 5-methoxy-2-methyl-3-(all-trans-polyprenyl)benzene-1,4-diol + AH2 + O2 = a 3-demethylubiquinol + A + H2O [RHEA:50908]
  Cofactors: Fe cation
  Location: Cell membrane; Peripheral membrane protein
  Evidence for the pathway: by sequence model
Member: Ubiquinone biosynthesis O-methyltransferase, gene ubiG (ABBFA_003475), UniProt B7H2Y9, EC 2.1.1.222, 2.1.1.64
  a 3-demethylubiquinol + S-adenosyl-L-methionine = a ubiquinol + S-adenosyl-L-homocysteine + H(+) [RHEA:44380]
  a 3-(all-trans-polyprenyl)benzene-1,2-diol + S-adenosyl-L-methionine = a 2-methoxy-6-(all-trans-polyprenyl)phenol + S-adenosyl-L-homocysteine + H(+) [RHEA:31411]
  Function: O-methyltransferase that catalyzes the 2 O-methylation steps in the ubiquinone biosynthetic pathway.
  Evidence for the pathway: by sequence model
